GPAT4
Organism: Homo sapiens
Identifier: Q86UL3
Protein name: Glycerol-3-phosphate acyltransferase 4

Regulation collected from pathway and interaction resources:
Binding partners, no direction known: GFI1B [HPRD, SPIKE; PMID 16713569, 17145710]

Intercellular roles and location: intracellular, transmembrane